EC 2.3.1.157: glucosamine-1-phosphate N-acetyltransferase (BRENDA) (part 4 of 6)
Reaction: acetyl-CoA + alpha-D-glucosamine 1-phosphate = CoA + N-acetyl-alpha-D-glucosamine 1-phosphate

IC50 (continued):
- 0.2 mM for methyl 2-[([[5-(acetylamino)-2,4-dimethoxyphenyl]sulfonyl]amino)methyl]benzoate (above, pH 7.35, 22°C); Staphylococcus aureus, Streptococcus pneumoniae [Green 2012]
- 0.2 mM for N-(2,4-dimethoxy-5-[[2-(piperidin-1-yl)benzyl]sulfamoyl]phenyl)acetamide (above, pH 7.35, 22°C); Staphylococcus aureus, Escherichia coli [Green 2012]
- 0.2 mM for N-([2,4-dimethoxy-5-[(2-methyl-3,4-dihydroquinolin-1(2H)-yl)sulfonyl]phenyl]carbamothioyl)glycine (above, pH 7.35, 22°C); Staphylococcus aureus [Green 2012]
- 0.2 mM for N-([2,4-dimethoxy-5-[(2-methyl-3,4-dihydroquinolin-1(2H)-yl)sulfonyl]phenyl]carbamoyl)glycine (above, pH 7.35, 22°C); Staphylococcus aureus [Green 2012]
- 0.2 mM for N-[2,4-dimethoxy-5-(phenylsulfamoyl)phenyl]acetamide (above, pH 7.35, 22°C); Staphylococcus aureus, Streptococcus pneumoniae [Green 2012]
- 0.2 mM for N-[2,4-dimethoxy-5-(piperidin-1-ylsulfonyl)phenyl]acetamide (above, pH 7.35, 22°C); Staphylococcus aureus, Haemophilus influenzae, Streptococcus pneumoniae [Green 2012]
- 0.2 mM for N-[2,4-dimethoxy-5-[(2-methoxybenzyl)sulfamoyl]phenyl]acetamide (above, pH 7.35, 22°C); Staphylococcus aureus, Streptococcus pneumoniae [Green 2012]
- 0.2 mM for N-[2,4-dimethoxy-5-[(2-methyl-2,3-dihydro-1H-indol-1-yl)sulfonyl]phenyl]acetamide (above, pH 7.35, 22°C); Staphylococcus aureus, Streptococcus pneumoniae [Green 2012]
- 0.2 mM for N-[2,4-dimethoxy-5-[(2-methyl-3,4-dihydroquinolin-1(2H)-yl)sulfonyl]phenyl]-2-(pyridin-4-ylsulfanyl)acetamide (above, pH 7.35, 22°C); Staphylococcus aureus, Streptococcus pneumoniae [Green 2012]
- 0.2 mM for N-[2,4-dimethoxy-5-[(2-methyl-3,4-dihydroquinolin-1(2H)-yl)sulfonyl]phenyl]acetamide (above, pH 7.2, temperature not specified in the publication); Staphylococcus aureus, Streptococcus pneumoniae [Buurman 2011]
- 0.2 mM for N-[2,4-dimethoxy-5-[(2-methyl-3,4-dihydroquinolin-1(2H)-yl)sulfonyl]phenyl]acetamide (above, pH 7.35, 22°C); Staphylococcus aureus [Green 2012]
- 0.2 mM for N-[2,4-dimethoxy-5-[(2-methyl-3,4-dihydroquinolin-1(2H)-yl)sulfonyl]phenyl]benzamide (above, pH 7.35, 22°C); Staphylococcus aureus, Haemophilus influenzae, Escherichia coli, Streptococcus pneumoniae [Green 2012]
- 0.2 mM for N-[2,4-dimethoxy-5-[(2-methyl-3,4-dihydroquinolin-1(2H)-yl)sulfonyl]phenyl]methanesulfonamide (above, pH 7.35, 22°C); Staphylococcus aureus, Haemophilus influenzae, Streptococcus pneumoniae [Green 2012]
- 0.2 mM for N-[2,4-dimethoxy-5-[(2-methylpyrrolidin-1-yl)sulfonyl]phenyl]acetamide (above, pH 7.35, 22°C); Staphylococcus aureus, Haemophilus influenzae, Streptococcus pneumoniae [Green 2012]
- 0.2 mM for N-[2,4-dimethoxy-5-[(2-methylpyrrolidin-1-yl)sulfonyl]phenyl]acetamide (pH 7.35, 22°C); Escherichia coli [Green 2012]
- 0.2 mM for N-[2,4-dimethoxy-5-[(3-methylphenyl)sulfamoyl]phenyl]acetamide (above, pH 7.35, 22°C); Staphylococcus aureus, Streptococcus pneumoniae [Green 2012]
- 0.2 mM for N-[2,4-dimethoxy-5-[(4-methylphenyl)sulfamoyl]phenyl]acetamide (above, pH 7.35, 22°C); Staphylococcus aureus, Streptococcus pneumoniae [Green 2012]
- 0.2 mM for N-[2,4-dimethoxy-5-[methyl(phenyl)sulfamoyl]phenyl]acetamide (above, pH 7.2, temperature not specified in the publication); Staphylococcus aureus, Streptococcus pneumoniae [Buurman 2011]
- 0.2 mM for N-[2,4-dimethoxy-5-[methyl(phenyl)sulfamoyl]phenyl]acetamide (above, pH 7.35, 22°C); Staphylococcus aureus, Streptococcus pneumoniae [Green 2012]
- 0.2 mM for N-[2,4-dimethoxy-5-[phenyl(propan-2-yl)sulfamoyl]phenyl]acetamide (above, pH 7.35, 22°C); Staphylococcus aureus, Streptococcus pneumoniae [Green 2012]
- 0.2 mM for N-[5-([2-[4-(hydroxymethyl)piperidin-1-yl]benzyl]sulfamoyl)-2,4-dimethoxyphenyl]acetamide (above, pH 7.35, 22°C); Staphylococcus aureus [Green 2012]
- 0.2 mM for N-[5-(dimethylsulfamoyl)-2,4-dimethoxyphenyl]acetamide (above, pH 7.35, 22°C); Staphylococcus aureus, Haemophilus influenzae, Escherichia coli, Streptococcus pneumoniae [Green 2012]
- 0.2 mM for N-[5-[(1,3-benzodioxol-5-ylmethyl)sulfamoyl]-2,4-dimethoxyphenyl]acetamide (above, pH 7.35, 22°C); Staphylococcus aureus, Haemophilus influenzae, Escherichia coli, Streptococcus pneumoniae [Green 2012]
- 0.2 mM for N-[5-[(2-bromobenzyl)sulfamoyl]-2,4-dimethoxyphenyl]acetamide (above, pH 7.35, 22°C); Staphylococcus aureus, Streptococcus pneumoniae [Green 2012]
- 0.2 mM for N-[5-[(2-fluorophenyl)sulfamoyl]-2,4-dimethoxyphenyl]acetamide (above, pH 7.35, 22°C); Staphylococcus aureus, Streptococcus pneumoniae [Green 2012]
- 0.2 mM for N-[5-[(3-fluorophenyl)sulfamoyl]-2,4-dimethoxyphenyl]acetamide (above, pH 7.35, 22°C); Staphylococcus aureus, Streptococcus pneumoniae [Green 2012]
- 0.2 mM for N-[5-[(4-fluorophenyl)sulfamoyl]-2,4-dimethoxyphenyl]acetamide (above, pH 7.35, 22°C); Staphylococcus aureus, Streptococcus pneumoniae [Green 2012]
- 0.2 mM for N-[5-[butyl(propan-2-yl)sulfamoyl]-2,4-dimethoxyphenyl]acetamide (above, pH 7.35, 22°C); Staphylococcus aureus, Haemophilus influenzae, Streptococcus pneumoniae [Green 2012]
- 0.2 mM for N-[5-[ethyl(2-methylphenyl)sulfamoyl]-2,4-dimethoxyphenyl]acetamide (above, pH 7.35, 22°C); Staphylococcus aureus, Streptococcus pneumoniae [Green 2012]
- 0.3 mM for CoA (pH 7.5, 30°C); Mycobacterium tuberculosis [Craggs 2018]
- 0.54 mM for N-[2,4-dimethoxy-5-(10H-phenoxazin-10-ylsulfonyl)phenyl]-2-(pyridin-4-yl)acetamide (pH 7.6, 30°C, recombinant His6-tagged enzyme); Escherichia coli [Sharma 2015]
- 0.54 mM for N-[2,4-dimethoxy-5-[(2-methoxybenzyl)sulfamoyl]phenyl]acetamide (pH 7.35, 22°C); Haemophilus influenzae [Green 2012]
- 1 mM for butanoyl-CoA (pH 7.5, 30°C); Mycobacterium tuberculosis [Craggs 2018]
- 1 mM for crotonyl-CoA (pH 7.5, 30°C); Mycobacterium tuberculosis [Craggs 2018]
- 10 mM for D-glucosamine 6-phosphate (pH 7.5, 30°C); Mycobacterium tuberculosis [Craggs 2018]
- 120 mM for D-galactosamine 1-phosphate (pH 7.5, 30°C); Mycobacterium tuberculosis [Craggs 2018]
- 2 mM for isobutanoyl-CoA (pH 7.5, 30°C); Mycobacterium tuberculosis [Craggs 2018]
- 2 mM for malonyl-CoA (pH 7.5, 30°C); Mycobacterium tuberculosis [Craggs 2018]
- 5 mM for D-glucose 1-phosphate (pH 7.5, 30°C); Mycobacterium tuberculosis [Craggs 2018]

KM:
- Michaelis-Menten kinetics; Mycobacterium tuberculosis [Rani 2015]
- kinetic modelling of GlmU, simulation of the model, detailed overview. Estimated and measured values are very coherent; Mycobacterium tuberculosis [Singh 2012]
- steady-state kinetics and kinetic analysis of the acetyltransferase activity of GlmU, overview; Mycobacterium tuberculosis [Zhou 2011]
- 0.000009 mM for CoA (pH 7.5, 25°C); Mycobacterium tuberculosis [Singh 2012]
- 0.003 mM for N-acetyl-alpha-D-glucosamine 1-phosphate (pH 7.5, 25°C); Mycobacterium tuberculosis [Singh 2012]
- 0.008 mM for alpha-D-glucosamine 1-phosphate (pH and temperature not specified in the publication, recombinant His-tagged GlmU mutant K403A); Mycobacterium tuberculosis [Zhou 2012]
- 0.016 mM for alpha-D-glucosamine 1-phosphate (cosubstrate acetoacetyl-CoA, pH 7.5, 30°C); Mycobacterium tuberculosis [Craggs 2018]
- 0.016 mM for alpha-D-glucosamine 1-phosphate (pH 7.5, 30°C, cosubstrate: acetoacetyl-CoA); Mycobacterium tuberculosis [Craggs 2018]
- 0.044 mM for alpha-D-glucosamine 1-phosphate (pH and temperature not specified in the publication, recombinant His-tagged GlmU mutant N456A); Mycobacterium tuberculosis [Zhou 2012]
- 0.056 mM for acetyl-CoA (pH and temperature not specified in the publication, recombinant His-tagged GlmU mutant K403A); Mycobacterium tuberculosis [Zhou 2012]
- 0.06 mM for acetyl-CoA (pH and temperature not specified in the publication, recombinant His-tagged GlmU mutant E458A); Mycobacterium tuberculosis [Zhou 2012]
- 0.06 mM for n-propionyl-CoA (pH 7.5, 30°C); Mycobacterium tuberculosis [Craggs 2018]
- 0.06 mM for propionyl-CoA (pH 7.5, 30°C); Mycobacterium tuberculosis [Craggs 2018]
- 0.061 mM for alpha-D-glucosamine 1-phosphate (pH 7.5, 25°C); Mycobacterium tuberculosis [Singh 2012]
- 0.061 mM for alpha-D-glucosamine 1-phosphate (pH 7.5, 37°C); Mycobacterium tuberculosis [Zhou 2011]
- 0.061 mM for alpha-D-glucosamine 1-phosphate (pH and temperature not specified in the publication, recombinant His-tagged wild-type GlmU); Mycobacterium tuberculosis [Zhou 2012]
- 0.066 mM for alpha-D-glucosamine 1-phosphate (pH and temperature not specified in the publication, recombinant His-tagged GlmU mutant E458A); Mycobacterium tuberculosis [Zhou 2012]
- 0.069 mM for alpha-D-glucosamine 1-phosphate (pH and temperature not specified in the publication, recombinant His-tagged GlmU mutant R463A); Mycobacterium tuberculosis [Zhou 2012]
- 0.07 mM for acetyl-CoA (pH and temperature not specified in the publication, recombinant His-tagged GlmU mutant S416A); Mycobacterium tuberculosis [Zhou 2012]
- 0.07 mM for D-glucosamine 1-phosphate (mutant His6-GlmU C296A); Escherichia coli [Pompeo 1998]
- 0.07 mM for N-acetyl-D-glucosamine 1-phosphate (uridyltransferase activity); Escherichia coli [Mengin-Lecreulx 1994]
- 0.073 mM for alpha-D-glucosamine 1-phosphate (pH and temperature not specified in the publication, recombinant His-tagged GlmU mutant S474A); Mycobacterium tuberculosis [Zhou 2012]
- 0.09 mM for acetyl-CoA (mutant His6-GlmU C307A); Escherichia coli [Pompeo 1998]
- 0.1 mM for UTP (uridyltransferase activity); Escherichia coli [Mengin-Lecreulx 1994]
- 0.107 mM for alpha-D-glucosamine 1-phosphate (pH 7.5, 37°C, recombinant enzyme); Mycobacterium tuberculosis [Rani 2015]
- 0.107 mM for alpha-D-glucosamine 1-phosphate (pH not specified in the publication, temperature not specified in the publication); Mycobacterium tuberculosis [Rani 2015]
- 0.12 mM for D-glucosamine 1-phosphate (mutant His6-GlmU C324A); Escherichia coli [Pompeo 1998]
- 0.13 mM for alpha-D-glucosamine 1-phosphate (pH and temperature not specified in the publication, recombinant His-tagged GlmU mutant S416A); Mycobacterium tuberculosis [Zhou 2012]
- 0.14 mM for acetyl-CoA (mutant His6-GlmU C324A); Escherichia coli [Pompeo 1998]
- 0.15 mM for D-glucosamine 1-phosphate; Escherichia coli [Mengin-Lecreulx 1994, Pompeo 1998]
- 0.199 mM for acetyl-CoA (mutant enzyme V385C/C405S, at pH 8.0 and 37°C); Bacillus subtilis [Wang 2017]
- 0.2 mM for acetyl-CoA (mutant His6GlmU, mutant His6-GlmU C296A, mutant His6-GlmU C385A); Escherichia coli [Pompeo 1998]
- 0.2 mM for D-glucosamine 1-phosphate (mutant His6GlmU); Escherichia coli [Pompeo 1998]
- 0.224 mM for acetyl-CoA (pH 7.5, 25°C); Mycobacterium tuberculosis [Singh 2012]
- 0.224 mM for acetyl-CoA (pH 7.5, 37°C); Mycobacterium tuberculosis [Zhou 2011]
- 0.224 mM for acetyl-CoA (pH and temperature not specified in the publication, recombinant His-tagged wild-type GlmU); Mycobacterium tuberculosis [Zhou 2012]
- 0.23 mM for acetyl-CoA (pH 7.5, 37°C, recombinant enzyme); Mycobacterium tuberculosis [Rani 2015]
- 0.23 mM for acetyl-CoA (pH not specified in the publication, temperature not specified in the publication); Mycobacterium tuberculosis [Rani 2015]
- 0.24 mM for D-glucosamine 1-phosphate (Vmax: 4.489 microM/min/pmol enzyme); Mycobacterium tuberculosis [Parikh 2009]
- 0.241 mM for alpha-D-glucosamine 1-phosphate (mutant enzyme C380A, at pH 8.0 and 37°C); Bacillus subtilis [Wang 2017]
- 0.242 mM for acetyl-CoA (pH and temperature not specified in the publication, recombinant His-tagged GlmU mutant S474A); Mycobacterium tuberculosis [Zhou 2012]
- 0.25 mM for acetyl-CoA (mutant His6-GlmU C385A); Escherichia coli [Pompeo 1998]
- 0.25 mM for acetyl-CoA (pH 7.5, 30°C); Mycobacterium tuberculosis [Craggs 2018]
- 0.25 mM for D-glucosamine 1-phosphate (mutant His6-GlmU C307A); Escherichia coli [Pompeo 1998]
- 0.278 mM for alpha-D-glucosamine 1-phosphate (mutant enzyme C405A, at pH 8.0 and 37°C); Bacillus subtilis [Wang 2017]
- 0.283 mM for alpha-D-glucosamine 1-phosphate (pH 7.6, 30°C, recombinant mutant N397A); Mycobacterium tuberculosis [Jagtap 2012]
- 0.29 mM for alpha-D-glucosamine 1-phosphate (cosubstrate acetyl-CoA, pH 7.5, 30°C); Mycobacterium tuberculosis [Craggs 2018]
- 0.29 mM for alpha-D-glucosamine 1-phosphate (pH 7.5, 30°C); Mycobacterium tuberculosis [Craggs 2018]
- 0.3 mM for acetyl-CoA (pH 7.6, 30°C, recombinant mutant H374A); Mycobacterium tuberculosis [Jagtap 2012]
- 0.3 mM for alpha-D-glucosamine 1-phosphate (pH 7.6, 30°C, recombinant mutant H374A); Mycobacterium tuberculosis [Jagtap 2012]
- 0.3 mM for alpha-D-glucosamine 1-phosphate (pH 8.2, 37°C); Yersinia pestis [Patin 2015]
- 0.3 mM for alpha-D-glucosamine 1-phosphate (pH 8.2, 37°C, recombinant His6-tagged enzyme); Yersinia pseudotuberculosis [Patin 2015]
- 0.304 mM for acetyl-CoA; Mycobacterium tuberculosis [Parikh 2009]
- 0.304 mM for acetyl-CoA (pH and temperature not specified in the publication, recombinant His-tagged GlmU mutant R463A); Mycobacterium tuberculosis [Zhou 2012]
- 0.304 mM for alpha-D-glucosamine 1-phosphate (mutant enzyme V385C/C405S, at pH 8.0 and 37°C); Bacillus subtilis [Wang 2017]
- 0.333 mM for alpha-D-glucosamine 1-phosphate (wild type enzyme, at pH 8.0 and 37°C); Bacillus subtilis [Wang 2017]
- 0.343 mM for acetyl-CoA (pH and temperature not specified in the publication, recombinant His-tagged GlmU mutant N456A); Mycobacterium tuberculosis [Zhou 2012]
- 0.353 mM for alpha-D-glucosamine 1-phosphate (pH 7.6, 30°C, recombinant wild-type); Mycobacterium tuberculosis [Jagtap 2012]
- 0.355 mM for acetyl-CoA (pH 7.6, 30°C, recombinant mutant N397A); Mycobacterium tuberculosis [Jagtap 2012]
- 0.355 mM for acetyl-CoA (pH 7.6, 30°C, recombinant mutant S416A); Mycobacterium tuberculosis [Jagtap 2012]
- 0.355 mM for acetyl-CoA (pH 7.6, 30°C, recombinant wild-type); Mycobacterium tuberculosis [Jagtap 2012]
- 0.359 mM for alpha-D-glucosamine 1-phosphate (mutant enzyme C405S, at pH 8.0 and 37°C); Bacillus subtilis [Wang 2017]
- 0.37 mM for alpha-D-glucosamine 1-phosphate (pH 7.6, 30°C, recombinant mutant S416A); Mycobacterium tuberculosis [Jagtap 2012]
- 0.47 mM for alpha-D-glucosamine 1-phosphate (mutant enzyme C380A/C405S, at pH 8.0 and 37°C); Bacillus subtilis [Wang 2017]
- 0.52 mM for acetyl-CoA (pH 7.5, 80°C, deletion mutant D005 of ST0452 protein); Sulfurisphaera tokodaii [Zhang 2015]
- 0.52 mM for acetyl-CoA (pH 7.5, 80°C, mutant enzyme DC005 with a deletion of the C-terminal 5 residues of the ST0452 protein); Sulfurisphaera tokodaii [Zhang 2015]
- 0.52 mM for acetyl-CoA (pH 8.2, 37°C); Yersinia pestis [Patin 2015]
- 0.52 mM for acetyl-CoA (pH 8.2, 37°C, recombinant His6-tagged enzyme); Yersinia pseudotuberculosis [Patin 2015]
- 0.56 mM for alpha-D-glucosamine 1-phosphate (pH 7.5, 80°C, deletion mutant D005 of ST0452 protein); Sulfurisphaera tokodaii [Zhang 2015]
- 0.56 mM for alpha-D-glucosamine 1-phosphate (pH 7.5, 80°C, mutant enzyme DC005 with a deletion of the C-terminal 5 residues of the ST0452 protein); Sulfurisphaera tokodaii [Zhang 2015]
- 0.59 mM for alpha-D-glucosamine 1-phosphate (pH 7.5, 80°C); Sulfurisphaera tokodaii [Zhang 2010]
- 0.59 mM for alpha-D-glucosamine 1-phosphate (pH 7.5, 80°C, wild-type ST0452 protein); Sulfurisphaera tokodaii [Zhang 2015]
- 0.59 mM for alpha-D-glucosamine 1-phosphate (pH 7.5, 80°C, wild-type enzyme); Sulfurisphaera tokodaii [Zhang 2015]
- 0.6 mM for acetyl-CoA; Escherichia coli [Mengin-Lecreulx 1994, Pompeo 1998]
- 0.603 mM for acetyl-CoA (mutant enzyme C380A, at pH 8.0 and 37°C); Bacillus subtilis [Wang 2017]
- 0.63 mM for acetyl-CoA (pH 7.5, 80°C); Sulfurisphaera tokodaii [Zhang 2010]
- 0.63 mM for acetyl-CoA (pH 7.5, 80°C, wild-type ST0452 protein); Sulfurisphaera tokodaii [Zhang 2015]
- 0.63 mM for acetyl-CoA (pH 7.5, 80°C, wild-type enzyme); Sulfurisphaera tokodaii [Zhang 2015]
- 0.638 mM for acetyl-CoA (mutant enzyme C380A/C405S, at pH 8.0 and 37°C); Bacillus subtilis [Wang 2017]
- 0.66 mM for alpha-D-galactosamine 1-phosphate (pH 7.5, 80°C, deletion mutant D011 of ST0452 protein); Sulfurisphaera tokodaii [Zhang 2015]
- 0.84 mM for alpha-D-galactosamine 1-phosphate (pH 7.5, 80°C, deletion mutant D005 of ST0452 protein); Sulfurisphaera tokodaii [Zhang 2015]
- 0.98 mM for alpha-D-glucosamine 1-phosphate (cosubstrate propionyl-CoA, pH 7.5, 30°C); Mycobacterium tuberculosis [Craggs 2018]
- 0.98 mM for alpha-D-glucosamine 1-phosphate (pH 7.5, 30°C, cosubstrate: n-propionyl-CoA); Mycobacterium tuberculosis [Craggs 2018]
- 1.1 mM for succinyl-CoA (pH 7.5, 30°C); Mycobacterium tuberculosis [Craggs 2018]
- 1.213 mM for acetyl-CoA (mutant enzyme C405A, at pH 8.0 and 37°C); Bacillus subtilis [Wang 2017]
- 1.55 mM for acetyl-CoA (pH 7.5, 80°C, deletion mutant D011 of ST0452 protein); Sulfurisphaera tokodaii [Zhang 2015]
- 1.55 mM for acetyl-CoA (pH 7.5, 80°C, mutant enzyme DC011 with a deletion of the C-terminal 11 residues of the ST0452 protein); Sulfurisphaera tokodaii [Zhang 2015]
- 1.69 mM for alpha-D-glucosamine 1-phosphate (pH 7.5, 80°C, deletion mutant D011 of ST0452 protein); Sulfurisphaera tokodaii [Zhang 2015]
- 1.69 mM for alpha-D-glucosamine 1-phosphate (pH 7.5, 80°C, mutant enzyme DC011 with a deletion of the C-terminal 11 residues of the ST0452 protein); Sulfurisphaera tokodaii [Zhang 2015]
- 1.71 mM for alpha-D-galactosamine 1-phosphate (pH 7.5, 80°C, wild-type ST0452 protein); Sulfurisphaera tokodaii [Zhang 2015]
- 1.8 mM for acetoacetyl-CoA (pH 7.5, 30°C); Mycobacterium tuberculosis [Craggs 2018]
- 1.821 mM for acetyl-CoA (wild type enzyme, at pH 8.0 and 37°C); Bacillus subtilis [Wang 2017]
- 1.963 mM for acetyl-CoA (mutant enzyme C405S, at pH 8.0 and 37°C); Bacillus subtilis [Wang 2017]

kcat:
- 0.13 s-1 for alpha-D-glucosamine 1-phosphate (cosubstrate acetoacetyl-CoA, pH 7.5, 30°C); Mycobacterium tuberculosis [Craggs 2018]
- 0.13 s-1 for alpha-D-glucosamine 1-phosphate (pH 7.5, 30°C, cosubstrate: acetoacetyl-CoA); Mycobacterium tuberculosis [Craggs 2018]
- 0.5 s-1 for acetoacetyl-CoA (pH 7.5, 30°C); Mycobacterium tuberculosis [Craggs 2018]
- 0.5 s-1 for alpha-D-glucosamine 1-phosphate (cosubstrate propionyl-CoA, pH 7.5, 30°C); Mycobacterium tuberculosis [Craggs 2018]
- 0.5 s-1 for alpha-D-glucosamine 1-phosphate (pH 7.5, 30°C, cosubstrate: n-propionyl-CoA); Mycobacterium tuberculosis [Craggs 2018]
- 0.5 s-1 for n-propionyl-CoA (pH 7.5, 30°C); Mycobacterium tuberculosis [Craggs 2018]
- 0.5 s-1 for propionyl-CoA (pH 7.5, 30°C); Mycobacterium tuberculosis [Craggs 2018]
- 0.81 s-1 for alpha-D-glucosamine 1-phosphate (wild type enzyme, at pH 8.0 and 37°C); Bacillus subtilis [Wang 2017]
- 0.9 s-1 for succinyl-CoA (pH 7.5, 30°C); Mycobacterium tuberculosis [Craggs 2018]
- 12.4 s-1 for N-acetyl-D-glucosamine 1-phosphate (GmlU uridyltransferase); Escherichia coli [Mengin-Lecreulx 1994]
- 12.6 s-1 for alpha-D-galactosamine 1-phosphate (pH 7.5, 80°C, deletion mutant D011 of ST0452 protein); Sulfurisphaera tokodaii [Zhang 2015]
- 123.2 s-1 for alpha-D-glucosamine 1-phosphate (pH 7.5, 80°C); Sulfurisphaera tokodaii [Zhang 2010]
- 123.2 s-1 for alpha-D-glucosamine 1-phosphate (pH 7.5, 80°C, wild-type ST0452 protein); Sulfurisphaera tokodaii [Zhang 2015]
- 123.2 s-1 for alpha-D-glucosamine 1-phosphate (pH 7.5, 80°C, wild-type enzyme); Sulfurisphaera tokodaii [Zhang 2015]
- 15.756 s-1 for alpha-D-glucosamine 1-phosphate (mutant enzyme V385C/C405S, at pH 8.0 and 37°C); Bacillus subtilis [Wang 2017]
- 17.9 s-1 for alpha-D-galactosamine 1-phosphate (pH 7.5, 80°C, deletion mutant D005 of ST0452 protein); Sulfurisphaera tokodaii [Zhang 2015]
- 18.512 s-1 for acetyl-CoA (mutant enzyme C405S, at pH 8.0 and 37°C); Bacillus subtilis [Wang 2017]
- 2-8 s-1 for acetyl-CoA (pH 7.5, 30°C); Mycobacterium tuberculosis [Craggs 2018]
- 2-8 s-1 for alpha-D-glucosamine 1-phosphate (cosubstrate acetyl-CoA, pH 7.5, 30°C); Mycobacterium tuberculosis [Craggs 2018]
- 2-8 s-1 for alpha-D-glucosamine 1-phosphate (pH 7.5, 30°C); Mycobacterium tuberculosis [Craggs 2018]
- 2-8 s-1 for alpha-D-glucosamine 1-phosphate (pH 7.5, 30°C, cosubstrate: acetyl-CoA); Mycobacterium tuberculosis [Craggs 2018]
- 2.407 s-1 for alpha-D-glucosamine 1-phosphate (mutant enzyme C405S, at pH 8.0 and 37°C); Bacillus subtilis [Wang 2017]
- 2.459 s-1 for acetyl-CoA (wild type enzyme, at pH 8.0 and 37°C); Bacillus subtilis [Wang 2017]
- 2311 s-1 for alpha-D-glucosamine 1-phosphate (pH 7.5, 80°C, deletion mutant D011 of ST0452 protein); Sulfurisphaera tokodaii [Zhang 2015]
- 2311 s-1 for alpha-D-glucosamine 1-phosphate (pH 7.5, 80°C, mutant enzyme DC011 with a deletion of the C-terminal 11 residues of the ST0452 protein); Sulfurisphaera tokodaii [Zhang 2015]
- 25.441 s-1 for alpha-D-glucosamine 1-phosphate (mutant enzyme C380A, at pH 8.0 and 37°C); Bacillus subtilis [Wang 2017]
- 26.147 s-1 for acetyl-CoA (mutant enzyme C380A/C405S, at pH 8.0 and 37°C); Bacillus subtilis [Wang 2017]
- 3.112 s-1 for alpha-D-glucosamine 1-phosphate (mutant enzyme C405A, at pH 8.0 and 37°C); Bacillus subtilis [Wang 2017]
- 30.783 s-1 for alpha-D-glucosamine 1-phosphate (mutant enzyme C380A/C405S, at pH 8.0 and 37°C); Bacillus subtilis [Wang 2017]
- 490.6 s-1 for alpha-D-glucosamine 1-phosphate (pH 7.5, 80°C, deletion mutant D005 of ST0452 protein); Sulfurisphaera tokodaii [Zhang 2015]
- 490.6 s-1 for alpha-D-glucosamine 1-phosphate (pH 7.5, 80°C, mutant enzyme DC005 with a deletion of the C-terminal 5 residues of the ST0452 protein); Sulfurisphaera tokodaii [Zhang 2015]
- 5.496 s-1 for acetyl-CoA (mutant enzyme C405A, at pH 8.0 and 37°C); Bacillus subtilis [Wang 2017]
- 54.617 s-1 for acetyl-CoA (mutant enzyme C380A, at pH 8.0 and 37°C); Bacillus subtilis [Wang 2017]
- 6.629 s-1 for acetyl-CoA (mutant enzyme V385C/C405S, at pH 8.0 and 37°C); Bacillus subtilis [Wang 2017]
- 69.7 s-1 for alpha-D-galactosamine 1-phosphate (pH 7.5, 80°C, wild-type ST0452 protein); Sulfurisphaera tokodaii [Zhang 2015]
- 82.47 s-1 for acetyl-CoA (pH 7.5, 25°C); Mycobacterium tuberculosis [Zhou 2011]
- 82.47 s-1 for alpha-D-glucosamine 1-phosphate (pH 7.5, 25°C); Mycobacterium tuberculosis [Zhou 2011]
- 828 s-1 for alpha-D-glucosamine 1-phosphate (pH 8.2, 37°C); Yersinia pestis [Patin 2015]
- 828 s-1 for alpha-D-glucosamine 1-phosphate (pH 8.2, 37°C, recombinant His6-tagged enzyme); Yersinia pseudotuberculosis [Patin 2015]
- 853 s-1 for acetyl-CoA (pH 8.2, 37°C); Yersinia pestis [Patin 2015]
- 853 s-1 for acetyl-CoA (pH 8.2, 37°C, recombinant His6-tagged enzyme); Yersinia pseudotuberculosis [Patin 2015]

kcat/KM:
- 0.28 mM-1 s-1 for acetoacetyl-CoA (pH 7.5, 30°C); Mycobacterium tuberculosis [Craggs 2018]
- 0.51 mM-1 s-1 for alpha-D-glucosamine 1-phosphate (cosubstrate propionyl-CoA, pH 7.5, 30°C); Mycobacterium tuberculosis [Craggs 2018]
- 0.51 mM-1 s-1 for alpha-D-glucosamine 1-phosphate (pH 7.5, 30°C, cosubstrate: n-propionyl-CoA); Mycobacterium tuberculosis [Craggs 2018]
- 0.82 mM-1 s-1 for succinyl-CoA (pH 7.5, 30°C); Mycobacterium tuberculosis [Craggs 2018]
- 1.35 mM-1 s-1 for acetyl-CoA (wild type enzyme, at pH 8.0 and 37°C); Bacillus subtilis [Wang 2017]
- 105.564 mM-1 s-1 for alpha-D-glucosamine 1-phosphate (mutant enzyme C380A, at pH 8.0 and 37°C); Bacillus subtilis [Wang 2017]
- 11.194 mM-1 s-1 for alpha-D-glucosamine 1-phosphate (mutant enzyme C405A, at pH 8.0 and 37°C); Bacillus subtilis [Wang 2017]
- 110 mM-1 s-1 for acetyl-CoA (pH 7.5, 30°C); Mycobacterium tuberculosis [Craggs 2018]
- 112 mM-1 s-1 for acetyl-CoA (pH 7.5, 30°C); Mycobacterium tuberculosis [Craggs 2018]
- 1489 mM-1 s-1 for alpha-D-glucosamine 1-phosphate (pH 7.5, 80°C, deletion mutant D011 of ST0452 protein); Sulfurisphaera tokodaii [Zhang 2015]
- 1489 mM-1 s-1 for alpha-D-glucosamine 1-phosphate (pH 7.5, 80°C, mutant enzyme DC011 with a deletion of the C-terminal 11 residues of the ST0452 protein); Sulfurisphaera tokodaii [Zhang 2015]
- 19.6 mM-1 s-1 for alpha-D-galactosamine 1-phosphate (pH 7.5, 80°C, deletion mutant D011 of ST0452 protein); Sulfurisphaera tokodaii [Zhang 2015]
- 2.432 mM-1 s-1 for alpha-D-glucosamine 1-phosphate (wild type enzyme, at pH 8.0 and 37°C); Bacillus subtilis [Wang 2017]
- 21.5 mM-1 s-1 for alpha-D-galactosamine 1-phosphate (pH 7.5, 80°C, deletion mutant D005 of ST0452 protein); Sulfurisphaera tokodaii [Zhang 2015]
- 211 mM-1 s-1 for alpha-D-glucosamine 1-phosphate (pH 7.5, 80°C); Sulfurisphaera tokodaii [Zhang 2010]
- 211 mM-1 s-1 for alpha-D-glucosamine 1-phosphate (pH 7.5, 80°C, wild-type ST0452 protein); Sulfurisphaera tokodaii [Zhang 2015]
- 211 mM-1 s-1 for alpha-D-glucosamine 1-phosphate (pH 7.5, 80°C, wild-type enzyme); Sulfurisphaera tokodaii [Zhang 2015]
- 33.262 mM-1 s-1 for acetyl-CoA (mutant enzyme V385C/C405S, at pH 8.0 and 37°C); Bacillus subtilis [Wang 2017]
- 4.531 mM-1 s-1 for acetyl-CoA (mutant enzyme C405A, at pH 8.0 and 37°C); Bacillus subtilis [Wang 2017]
- 40.8 mM-1 s-1 for alpha-D-galactosamine 1-phosphate (pH 7.5, 80°C, wild-type ST0452 protein); Sulfurisphaera tokodaii [Zhang 2015]
- 40.977 mM-1 s-1 for acetyl-CoA (mutant enzyme C380A/C405S, at pH 8.0 and 37°C); Bacillus subtilis [Wang 2017]
- 51.829 mM-1 s-1 for alpha-D-glucosamine 1-phosphate (mutant enzyme V385C/C405S, at pH 8.0 and 37°C); Bacillus subtilis [Wang 2017]
- 6.705 mM-1 s-1 for alpha-D-glucosamine 1-phosphate (mutant enzyme C405S, at pH 8.0 and 37°C); Bacillus subtilis [Wang 2017]
- 65.496 mM-1 s-1 for alpha-D-glucosamine 1-phosphate (mutant enzyme C380A/C405S, at pH 8.0 and 37°C); Bacillus subtilis [Wang 2017]
- 8.1 mM-1 s-1 for alpha-D-glucosamine 1-phosphate (cosubstrate acetoacetyl-CoA, pH 7.5, 30°C); Mycobacterium tuberculosis [Craggs 2018]
- 8.1 mM-1 s-1 for alpha-D-glucosamine 1-phosphate (pH 7.5, 30°C, cosubstrate: acetoacetyl-CoA); Mycobacterium tuberculosis [Craggs 2018]
- 8.3 mM-1 s-1 for n-propionyl-CoA (pH 7.5, 30°C); Mycobacterium tuberculosis [Craggs 2018]
- 8.3 mM-1 s-1 for propionyl-CoA (pH 7.5, 30°C); Mycobacterium tuberculosis [Craggs 2018]
- 869.2 mM-1 s-1 for alpha-D-glucosamine 1-phosphate (pH 7.5, 80°C, deletion mutant D005 of ST0452 protein); Sulfurisphaera tokodaii [Zhang 2015]
- 869.2 mM-1 s-1 for alpha-D-glucosamine 1-phosphate (pH 7.5, 80°C, mutant enzyme DC005 with a deletion of the C-terminal 5 residues of the ST0452 protein); Sulfurisphaera tokodaii [Zhang 2015]
- 9.43 mM-1 s-1 for acetyl-CoA (mutant enzyme C405S, at pH 8.0 and 37°C); Bacillus subtilis [Wang 2017]
- 90.546 mM-1 s-1 for acetyl-CoA (mutant enzyme C380A, at pH 8.0 and 37°C); Bacillus subtilis [Wang 2017]
- 97 mM-1 s-1 for alpha-D-glucosamine 1-phosphate (cosubstrate acetyl-CoA, pH 7.5, 30°C); Mycobacterium tuberculosis [Craggs 2018]
- 97 mM-1 s-1 for alpha-D-glucosamine 1-phosphate (pH 7.5, 30°C); Mycobacterium tuberculosis [Craggs 2018]

Specific activity:
- 0.004 µmol/min/mg (mutant JM83(pFP3-Tr331), acetyltransferase activity); Escherichia coli [Pompeo 2001]
- 0.014 µmol/min/mg (mutant JM83(pTrcHis30), uridyltransferase activity); Escherichia coli [Pompeo 2001]
- 0.11 µmol/min/mg (mutant JM83(pTrcHis30), acetyltransferase activity); Escherichia coli [Pompeo 2001]
- 0.12 µmol/min/mg (mutant JM83(pFP3-Tr331), uridyltransferase activity); Escherichia coli [Pompeo 2001]
- 0.35 µmol/min/mg (pH 7.5, 80°C, mutant enzyme H308A); Sulfurisphaera tokodaii [Zhang 2015]
- 1131 µmol/min/mg (alpha-D-glucosamine 1-phosphate aubstrate, pH 7.5, 80°C, recombinant mutant D011 protein); Sulfurisphaera tokodaii [Zhang 2015]
- 15.1 µmol/min/mg (GlcNAc-1-P uridyltransferase activity); Escherichia coli [Mengin-Lecreulx 1994]
- 2.2 µmol/min/mg (GlcN-1-P acetyltransferase activity); Escherichia coli [Mengin-Lecreulx 1994]
- 2.85 µmol/min/mg (mutant JM83(pFP3-Tr331) + IPTG, uridyltransferase activity); Escherichia coli [Pompeo 2001]
- 23.1 µmol/min/mg (pH 7.5, 80°C, mutant enzyme N331A); Sulfurisphaera tokodaii [Zhang 2015]
- 29.6 µmol/min/mg (alpha-D-galactosamine 1-phosphate aubstrate, pH 7.5, 80°C, recombinant mutant D011 protein); Sulfurisphaera tokodaii [Zhang 2015]
- 3-8 µmol/min/mg (alpha-D-galactosamine 1-phosphate substrate, pH 7.5, 80°C, recombinant mutant D005 protein); Sulfurisphaera tokodaii [Zhang 2015]
- 323.5 µmol/min/mg (alpha-D-glucosamine 1-phosphate substrate, pH 7.5, 80°C, recombinant mutant D005 protein); Sulfurisphaera tokodaii [Zhang 2015]
- 47.6 µmol/min/mg (alpha-D-galactosamine 1-phosphate aubstrate, pH 7.5, 80°C, recombinant wild-type ST0452 protein); Sulfurisphaera tokodaii [Zhang 2015]
- 50 µmol/min/mg (pH 7.5, 80°C, wild-type enzyme enzyme); Sulfurisphaera tokodaii [Zhang 2015]
- 59.2 µmol/min/mg (pH 7.5, 80°C, mutant enzyme Y311A); Sulfurisphaera tokodaii [Zhang 2015]
- 67.4 µmol/min/mg (alpha-D-glucosamine 1-phosphate substrate, pH 7.5, 80°C, recombinant wild-type ST0452 protein); Sulfurisphaera tokodaii [Zhang 2015]
- 68.9 µmol/min/mg (pH 7.5, 80°C, mutant enzyme K337A); Sulfurisphaera tokodaii [Zhang 2015]
- 73.5 µmol/min/mg (pH 7.5, 80°C, mutant enzyme K340A); Sulfurisphaera tokodaii [Zhang 2015]
- 75.34 µmol/min/mg (pH 7.5, 80°C, substrates: acetyl-CoA + alpha-D-glucosamine 1-phosphate); Sulfurisphaera tokodaii [Zhang 2010]

References:
[Mengin-Lecreulx 1994] Mengin-Lecreulx, D.; van Heijenoort, J. Copurification of glucosamine-1-phosphate acetyltransferase and N-acetylglucosamine-1-phosphate uridyltransferase activities of Escherichia coli: characterization of the glmU gene product as a bifunctional enzyme catalyzing two subsequent steps in the pathway for UDP-N-acetylglucosamine synthesis (1994), J. Bacteriol., 176, 5788-5795.
[Pompeo 1998] Pompeo, F.; Van Heijenoort, J.; Mengin-Lecreulx, D. Probing the role of cysteine residues in glucosamine-1-phosphate acetyltransferase activity of the bifunctional GlmU protein from Escherichia coli: site-directed mutagenesis and characterization of the mutant enzymes (1998), J. Bacteriol., 180, 4799-4803.
[Pompeo 2001] Pompeo, F.; Bourne, Y.; Van Heijenoort, J.; Fassy, F.; Mengin-Lecreulx, D. Dissection of the bifunctional Escherichia coli N-acetylglucosamine-1-phosphate uridyltransferase enzyme into autonomously functional domains and evidence that trimerization is absolutely required for glucosamine-1-phosphate acetyltransferase activity and cell growth (2001), J. Biol. Chem., 276, 3833-3839.
[Parikh 2009] Parikh, A.; Verma, S.K.; Khan, S.; Prakash, B.; Nandicoori, V.K. PknB-mediated phosphorylation of a novel substrate, N-acetylglucosamine-1-phosphate uridyltransferase, modulates its acetyltransferase activity (2009), J. Mol. Biol., 386, 451-464.
[Zhou 2011] Zhou, Y.; Xin, Y.; Sha, S.; Ma, Y. Kinetic properties of Mycobacterium tuberculosis bifunctional GlmU (2011), Arch. Microbiol., 193, 751-757.
[Green 2012] Green, O.M.; McKenzie, A.R.; Shapiro, A.B.; Otterbein, L.; Ni, H.; Patten, A.; Stokes, S.; Albert, R.; Kawatkar, S.; Breed, J. Inhibitors of acetyltransferase domain of N-acetylglucosamine-1-phosphate-uridyltransferase/glucosamine-1-phosphate-acetyltransferase (GlmU). Part 1: Hit to lead evaluation of a novel arylsulfonamide series (2012), Bioorg. Med. Chem. Lett., 22, 1510-1519.
[Zhou 2012] Zhou, Y.; Yu, W.; Zheng, Q.; Xin, Y.; Ma, Y. Identification of amino acids involved in catalytic process of M. tuberculosis GlmU acetyltransferase (2012), Glycoconj. J., 29, 297-303.
[Buurman 2011] Buurman, E.T.; Andrews, B.; Gao, N.; Hu, J.; Keating, T.A.; Lahiri, S.; Otterbein, L.R.; Patten, A.D.; Stokes, S.S.; Shapiro, A.B. In vitro validation of acetyltransferase activity of GlmU as an antibacterial target in Haemophilus influenzae (2011), J. Biol. Chem., 286, 40734-40742.
[Jagtap 2012] Jagtap, P.K.; Soni, V.; Vithani, N.; Jhingan, G.D.; Bais, V.S.; Nandicoori, V.K.; Prakash, B. Substrate bound crystal structures reveal features unique to Mycobacterium tuberculosis N-acetyl-glucosamine-1-phosphate uridyltransferase and a catalytic mechanism for acetyltransfer (2012), J. Biol. Chem., 287, 39524-39537.
[Singh 2012] Singh, V.K.; Das, K.; Seshadri, K. Kinetic modelling of GlmU reactions - prioritization of reaction for therapeutic application (2012), PLoS ONE, 7, e43969.
[Zhang 2010] Zhang, Z.; Akutsu, J.; Kawarabayasi, Y. Identification of novel acetyltransferase activity on the thermostable protein ST0452 from Sulfolobus tokodaii strain 7 (2010), J. Bacteriol., 192, 3287-3293.
[Zhang 2015] Zhang, Z.; Shimizu, Y.; Kawarabayasi, Y. Characterization of the amino acid residues mediating the unique amino-sugar-1-phosphate acetyltransferase activity of the archaeal ST0452 protein (2015), Extremophiles, 19, 417-427.
[Sharma 2015] Sharma, R.; Rani, C.; Mehra, R.; Nargotra, A.; Chib, R.; Rajput, V.; Kumar, S.; Singh, S.; Sharma, P.; Khan, I. Identification and characterization of novel small molecule inhibitors of the acetyltransferase activity of Escherichia coli N-acetylglucosamine-1-phosphate-uridyltransferase/glucosamine-1-phosphate-acetyltransferase (GlmU) (2015), Appl. Microbiol. Biotechnol., 100, 3071-3085.
[Patin 2015] Patin, D.; Bayliss, M.; Mengin-Lecreulx, D.; Oyston, P.; Blanot, D. Purification and biochemical characterisation of GlmU from Yersinia pestis (2015), Arch. Microbiol., 197, 371-378.
[Rani 2015] Rani, C.; Mehra, R.; Sharma, R.; Chib, R.; Wazir, P.; Nargotra, A.; Khan, I.A. High-throughput screen identifies small molecule inhibitors targeting acetyltransferase activity of Mycobacterium tuberculosis GlmU (2015), Tuberculosis, 95, 664-677.
[Craggs 2018] Craggs, P.D.; Mouilleron, S.; Rejzek, M.; de Chiara, C.; Young, R.J.; Field, R.A.; Argyrou, A.; de Carvalho, L.P.S. The Mechanism of acetyl transfer catalyzed by Mycobacterium tuberculosis GlmU (2018), Biochemistry, 57, 3387-3401 .
[Wang 2017] Wang, M.; Huang, M.; Gu, H.; Li, S.; Ma, Y.; Wang, J. Mutational analysis to identify the residues essential for the acetyltransferase activity of GlmU in Bacillus subtilis (2017), RSC Adv., 7, 13858-13867 .